protocatechuate 3,4-dioxygenase (EC 1.13.11.3): catalytic mechanism

Protocatechuate dioxygenase breaks open the ring of catechol by adding molecular oxygen to the bond between two hydroxyl groups. It is important in the detoxification and breakdown of aromatic compounds by bacteria. It also has a role in the pathway of phenylalanine metabolism.
Reference protein: Protocatechuate 3,4-dioxygenase alpha chain, pcaG (P00436) of Pseudomonas putida (Arthrobacter siderocapsulatus); Protocatechuate 3,4-dioxygenase beta chain, pcaH (P00437) of Pseudomonas putida (Arthrobacter siderocapsulatus)
Reaction: dioxygen (CHEBI:15379) + 3,4-dihydroxybenzoate (CHEBI:36241) => 3-carboxy-cis,cis-muconate(3-) (CHEBI:57496) + 2 hydron (CHEBI:15378)

Catalytic residues:
- Arg158 (Arg457 in PDB 3pca chain M, CATH 2.60.130.10): electrostatic stabiliser
- Tyr148 (Tyr447 in PDB 3pca chain M, CATH 2.60.130.10): metal ligand, proton shuttle (general acid/base)
- Tyr109 (Tyr408 in PDB 3pca chain M, CATH 2.60.130.10): metal ligand
- His161 (His460 in PDB 3pca chain M, CATH 2.60.130.10): metal ligand
- His163 (His462 in PDB 3pca chain M, CATH 2.60.130.10): metal ligand

Mechanism proposal 1 (rating 3 of 3): The catalytic iron ion directly chelates the two hydroxyl groups on the catechol aromatic ring. This process displaces the hydroxyl and tyrosine 447, which then act as bases in extracting protons from both the hydroxyl groups. Addition of molecular oxygen then takes place across the bond between the hydroxyls, The tyrosine 447 and water molecule then act as acids and donate protons back to the oxygen atoms leaving the product and a regenerated iron and ligands.
Step 1. 
References: Dioxygen Activation by Enzymes with Mononuclear Non-Heme Iron Active Sites (PMID:11848838); Crystal Structures of Substrate and Substrate Analog Complexes of Protocatechuate 3,4-Dioxygenase: Endogenous Fe3+Ligand Displacement in Response to Substrate Binding†,‡ (PMID:9254600); Structures of Competitive Inhibitor Complexes of Protocatechuate 3,4-Dioxygenase: Multiple Exogenous Ligand Binding Orientations within the Active Site†,‡ (PMID:9254599); Crystal structures of alkylperoxo and anhydride intermediates in an intradiol ring-cleaving dioxygenase. (PMID:25548185); doi:10.1021/bi000151e
